Candidate Homo sapiens genes, from OCR of the figure and alias matching: KEAP1, NFE2L2, SQSTM1, GCLC, GSTA4, NQO1, GSTM3, GCLM, CYP2R1, SLC35A2

Caption: Mechanisms of NFE2L2 activation. Under normal conditions, nuclear factor erythroid 2‐related factor 2 (NFE2L2) is bound to Kelch‐like ECH‐associated protein 1 (KEAP1) in the cytoplasm and is degraded. Type 2 diabetes increases glucotoxicity and lipotoxicity, which increases oxidative stress. In the canonical NFE2L2‐KEAP1 pathway, when oxidative stress is present, NFE2L2 is activated and translocates to the nucleus. NFE2L2 binds to the antioxidant response element (ARE), along with small Maf (sMaf) proteins to increase expression of antioxidant genes. Sequestosome 1 (SQSTM1) expression is increased with autophagy. In the non‐canonical SQSTM1‐KEAP1 pathway, SQSTM1 interacts with KEAP1 and inactivates the NFE2L2‐KEAP1 complex thus promoting NFE2L2 translocation to the nucleus
Paper: Relationships between type 2 diabetes, cell dysfunction, and redox signaling: A meta‐analysis of single‐cell gene expression of human pancreatic α‐ and β‐cells. Emily Sara Marques, et al. J Diabetes. 2022 Jan;14(1):34-51. PMC8746116, F6
Pathway figure: Relationships between type 2 diabetes, cell dysfunction, and redox signaling: A meta‐analysis of single‐cell gene expression of human pancreatic A‐ and B‐cells
